Organism: Rattus norvegicus
Source: CORUM 5.0

Subunits:
1. Nono
2. Per2
3. Wdr5

Complex: Per2-Nono-Wdr5 complex